A biochemical reaction

[Equation]
L-Phenylalanine <=> trans-Cinnamate + Ammonia

[Compounds]
* Ammonia (C00014, NH3)
* L-Phenylalanine (C00079, C9H11NO2)
* trans-Cinnamate (C00423, C9H8O2)

[Substrate-product pairs]
* L-Phenylalanine / trans-Cinnamate (RC00361)

[Pathways]
* Phenylalanine metabolism (map00360)
* Phenylpropanoid biosynthesis (map00940)
* Metabolic pathways (map01100)
* Biosynthesis of secondary metabolites (map01110)

[Modules]
* Monolignol biosynthesis, phenylalanine/tyrosine => monolignol (M00039)
* Flavanone biosynthesis, phenylalanine => naringenin (M00137)

Name of this reaction: L-phenylalanine ammonia-lyase (trans-cinnamate-forming)
KEGG reaction R00697

[Enzymes]
* phenylalanine ammonia-lyase (EC 4.3.1.24)
* phenylalanine/tyrosine ammonia-lyase (EC 4.3.1.25)

[Orthologs]
* phenylalanine ammonia-lyase (PAL, K10775): Arabidopsis PAL1, PAL4, PAL2, PAL3
* phenylalanine/tyrosine ammonia-lyase (PTAL, K13064)

[Cross-references]
* RHEA: 21387
